Complex: AP1G1-LZTFL1-TFRC complex
Species: Homo sapiens
Database: CORUM
Synonyms: LZTFL1-AP-1-TfR1 complex
Functions: intracellular protein transport; perinuclear region of cytoplasm
Cell line: HeLa cells
Purification: coimmunoprecipitation
Reference: PMID 31895934

Subunits (3):
- AP1G1 (adaptor related protein complex 1 subunit gamma 1): AP-1 complex subunit gamma-1
- LZTFL1 (leucine zipper transcription factor like 1): Leucine zipper transcription factor-like protein 1
- TFRC (transferrin receptor): Transferrin receptor protein 1
